SLC35G2 (transmembrane protein 22)
Signalling relations curated in SPIKE. Organism: Homo sapiens.

- Interacts with: ACAP3 (Y2H) [PMID 16169070, 17145710]; SEMA3F (Y2H) [PMID 16169070, 17145710]